Relations of Homo sapiens L3HYPDH in Comparative Toxicogenomics Database, through Pathway Commons

L3HYPDH is affected by 17beta-estradiol [PMID 31614463]; 4,4'-sulfonyldiphenol [PMID 34186270]; aflatoxin B1 [PMID 27153756]; all-trans-retinoic acid [PMID 33167477]; benzo[a]pyrene [PMID 26238291]; bisphenol A [PMID 34186270]; calcitriol [PMID 16002434]; cyclosporin A [PMID 25562108]; iron dichloride [PMID 35984750]; nickel atom [PMID 25583101]; paracetamol [PMID 21420995]; potassium chromate [PMID 22714537]; sulforaphane [PMID 31838189]; sunitinib [PMID 31533062]; urethane [PMID 28818685]; valproic acid [PMID 25979313].